# Dab2
Organism: Mus musculus
Protein name: Disabled homolog 2

Ligands in cell-cell communication lists:
Avp (Vasopressin-neurophysin 2-copeptin): listed by NicheNet v1; predicted
Dsg2 (Desmoglein-2): listed by NicheNet v1; predicted
Egf (Pro-epidermal growth factor): listed by NicheNet v1; predicted
Hmgb2 (High mobility group protein B2): listed by NicheNet v1; predicted
Itgb1 (Integrin beta-1): listed by NicheNet v1; predicted
Wnt5a (Protein Wnt-5a): listed by NicheNet v1; predicted